Reaction: O2 + 2 2,4,5-Trichlorophenoxyacetic acid <-> 2 Glyoxylate + 2 2,4,5-Trichlorophenol (SABIO-RK)